Anvatabart pactil (USAN/INN)
KEGG drug D12584

Properties:
- Formula: C6576H10144N1782O2092S42
- Exact mass: 148893.0434
- Mol weight: 148984.40
- Type: Antibody-drug conjugate

Efficacy:
- Antineoplastic

Targets:
- ERBB2 (HER2, CD340)

Pathways of the targets:
- Pathways in cancer (hsa05200)

Classification:
- Target-based classification of drugs > Protein kinases > Receptor tyrosine kinases (RTK) > EGFR family > ERBB2 (HER2, CD340)

Cross-references:
- CAS: 2636710-06-8
- PubChem: 497620997
